Pathway figure: Release of HSP27 involves non-classical secretory mechanisms
Paper: Extracellular Release and Signaling by Heat Shock Protein 27: Role in Modifying Vascular Inflammation. Zarah Batulan, et al. Front Immunol. 2016;7:285. PMC4960997, F1
Candidate Homo sapiens genes, from OCR of the figure and alias matching: HSPA1A, HSPA4, HSPB1, HSPB2, H3P2, LAMP1

Caption: Release of HSP27 involves non-classical secretory mechanisms. Experimental evidence suggests that HSP27 exits cells via the endolysosomal pathway and through exosomes. Localization of HSP27 to lysosomes () may involve the dephosphorylation of two serine residues at amino acids 15 and 82 (); meanwhile, HSP70 appears to enter lysosomes with the aid of ABC transporters spanning the lysosomal membrane (). Although direct protein translocation accounts for the unconventional secretion of FGF-2 (, ), it remains to be determined whether this mechanism plays a part in HSP27 extracellular release. Like FGF-2, HSP70 can interact with lipids as well as integrate into lipid membranes (, , –), and it also appears that HSP70 can integrate into artificial lipid bilayers forming channels.
